Maltose
Danio rerio, Comparative Toxicogenomics Database, MeSH D008320

Effects on cell and tissue processes:
- [4-bromo-2-(4-chlorophenyl)-5-(trifluoromethyl)-1H-pyrrole-3-carbonitrile affects carbohydrate metabolic process] which results in decreased abundance of Maltose, in Embryo, Nonmammalian (PMID 33027873)
- [bisphenol AF affects carbohydrate metabolic process] which affects the abundance of Maltose, in Tissues (PMID 36152365)
- [bisphenol B affects carbohydrate metabolic process] which affects the abundance of Maltose, in Tissues (PMID 36152365)
- [bisphenol F affects carbohydrate metabolic process] which affects the abundance of Maltose, in Tissues (PMID 36152365)
- [bisphenol S affects carbohydrate metabolic process] which affects the abundance of Maltose, in Tissues (PMID 36152365)
